Automatic matches of the figure's words to Homo sapiens gene names (unchecked): ACACB, LYST, STS, ACACA

Caption: Naringenin chalcone and resveratrol common biosynthetic pathway. TAL, tyrosine ammonia lyase; PAL, phenylalanine ammonia lyase; C4H, cinnamate 4-hydroxylase; 4CL, 4-coumaroyl:CoA ligase; ACC, acetyl-CoA carboxylase; CHS, chalcone synthase; STS, stilbene synthase.
Paper: Engineering Microbes for Plant Polyketide Biosynthesis. François-Xavier Lussier, et al. Comput Struct Biotechnol J. 2012;3:e201210020. PMC3962132, F1
Pathway figure: Naringenin chalcone and resveratrol common biosynthetic pathway
